MEK-ERK1/2 activation leading to learning deficits via disrupted neurotransmitter release
Homo sapiens pathway, WikiPathways WP5717
Classified as: brain disease pathway; neuron; astrocyte

Molecular Adverse Outcome Pathway for AOP 499, "Activation of MEK-ERK1/2 leads to deficits in learning and cognition via disrupted neurotransmitter release". Key Event nodes and the relationships between them are from AOP-Wiki RDF 97191db (2026-08-01); the green pathway nodes are the molecular pathways mapped to each Key Event and approved in the molAOP Builder (snapshot 2026-08-13).

How the pathway is wired (the order is not curated; it follows the arrows of the diagram):
1. KE2146: Activation of mitogen-activated protein kinase kinase, extracellular signal-regulated kinase 1/2 leads to KE1339: Increase, intracellular calcium
2. KE1339: Increase, intracellular calcium -- [Calcium regulation in cardiac cells]
3. KE1339: Increase, intracellular calcium leads to KE2151: Disruption, neurotransmitter release
4. KE2151: Disruption, neurotransmitter release -- [Synaptic vesicle pathway]
5. KE2151: Disruption, neurotransmitter release leads to KE341: Impairment, Learning and memory

Linked pathways: Calcium regulation in cardiac cells; Synaptic vesicle pathway
Notes on components:
- [Calcium regulation in cardiac cells]: molAOP Builder mapping: high confidence, other connection; assessment relationship=bidirectional, basis=likely, specificity=includes, coverage=keysteps; approved 2026-08-11T12:15:13.496068
- [Synaptic vesicle pathway]: molAOP Builder mapping: high confidence, undefined connection; assessment relationship=unclear, basis=known, specificity=specific, coverage=keysteps; approved 2026-08-10T10:05:48.415608
References:
- Martens M et al. (2022) Providing Adverse Outcome Pathways from the AOP-Wiki in a Semantic Web Format to Increase Usability and Accessibility of the Content Appl In Vitro Toxicol. PMID 35388368
- Martens M et al. (2018) Introducing WikiPathways as a Data-Source to Support Adverse Outcome Pathways for Regulatory Risk Assessment of Chemicals and Nanomaterials Front Genet. PMID 30622555